Pathway figure: Glucose metabolism in myeloid-derived suppressor cells (MDSCs)
Paper: Connections between Metabolism and Epigenetic Modification in MDSCs. Haiyan Dai, et al. Int J Mol Sci. 2020 Oct;21(19):7356. PMC7582655, F1

Caption: Glucose metabolism in myeloid-derived suppressor cells (MDSCs). High level of glycolysis exists in MDSCs in tumor microenvironment (TME), which contributes to the accumulation of MDSCs in tumor hosts and the play of immunosuppressive activity. As an important product of glycolysis, lactate plays an important role in the TME, which can stimulate the immunosuppressive properties of MDSCs. The non-metabolizable analogue of glucose, 2-deoxyd-glucose (2-DG), inhibits the production of lactate. Oxamate inhibits LDHA directly and thus inhibits the production of lactate. Pyruvate was catalyzed by pyruvate dehydrogenase (PDH) to produce acetyl-CoA and enter the Krebs cycle. However, in most cancers, pyruvate dehydrogenase kinase (PDK) is activated and leads to selective inhibition of PDH, resulting in pyruvate being unable to enter the TCA cycle and continuing along the glycolytic pathway to eventually convert to lactate. Dichloroacetic acid (DCA) is an effective inhibitor of PDK, which can promote pyruvate into the TCA cycle and thus reduce the lactate level. Rotenone directly inhibited PDH to reduce the production of acetyl-CoA, which indirectly promoted the production of lactate. The glycolytic pathway of MDSCs is regulated by HIF-1α and enhances the immunosuppressive function of MDSCs through HIF-1α. AMPK activation can inhibit HIF-1α.
